MNXR107813: phloretin acylhydrolase (phloroglucinol-forming)

Reaction: 1,3,5-trihydroxybenzene + H(+) + phloretate = phloretin + H2O
Mass and charge balanced.
Compounds:
- 1,3,5-trihydroxybenzene (MNXM1769; chebi:16204), C6H6O3, charge 0, SMILES OC1=CC(O)=CC(O)=C1
- H(+) (MNXM1; mnx:PROTON), H, charge 1, SMILES [H+]
- phloretate (MNXM4778; chebi:16331), C9H9O3, charge -1, SMILES O=C([O-])CCC1=CC=C(O)C=C1
- phloretin (MNXM3336; chebi:17276), C15H14O5, charge 0, SMILES O=C(CCC1=CC=C(O)C=C1)C1=C(O)C=C(O)C=C1O
- H2O (WATER; mnx:WATER), H2O, charge 0, SMILES [H]O[H]
EC numbers: 3.7.1.4 (phloretin hydrolase)

The same reaction in each source database:
- KEGG R02901 (phloretin acylhydrolase (phloroglucinol-forming)): Phloretin + H2O <=> Phloretate + Phloroglucinol
- MetaCyc PHLORETIN-HYDROLASE-RXN: H2O + phloretin => H+ + phloroglucinol + phloretate
- Rhea 23396: phloretin + H2O = phloretate + 1,3,5-trihydroxybenzene + H(+)
- ModelSEED rxn02077 (Phloretin 1,3,5-trihydroxy-benzenehydrolase; 2',4,4',6'-tetrahydroxydehydrochalcone 1,3,5-trihydroxybenzenehydrolase; R02901; lactase-phlorizin hydrolase; phloretin hydrolase): H2O + Phloretin = H+ + Phloretate + Phloroglucinol
